Automatic matches of the figure's words to Homo sapiens gene names (unchecked): PTEN, CD36, MTOR, FASN

Caption: The combination strategy to suppress tumor cell proliferation in anti-HER2 resistant PTEN-deficient breast cancer cells. The constitutive activation of the HER2/PI3K/AKT/mTOR pathway led to the remodeling of lipid metabolism and cell proliferation in HER2-positive breast cancer cells with PIK3CA mutation or PTEN loss. SCD-1 and CD36 are highly expressed in anti-HER2 resistant breast cancer cells with PTEN loss. Simultaneously blocking the PI3K/AKT/mTOR signaling pathway and inhibiting CD36 significantly reduces the proliferation of anti-HER2 resistant breast cancer cells with PTEN-loss
Paper: CD36 inhibition enhances the anti-proliferative effects of PI3K inhibitors in PTEN-loss anti-HER2 resistant breast cancer cells. You-Yu Liu, et al. Cancer Metab. 2025;13(NA). PMC11806886, F5
Pathway figure: Combination strategy to suppress tumor cell proliferation in anti-HER2 resistant PTEN-deficient breast cancer cells
